Regulon: chbR regulon
Organism: Escherichia coli str. K-12 substr. MG1655
Source: Abasy Atlas
Regulator gene: b1735, DNA binding transcriptional dual regulator ChbR

Targets with both effects (6):
- chbG (b1733), chito-oligosaccharide mono-deacetylase: strong evidence
- chbF (b1734), monoacetylchitobiose-6-phosphate hydrolase: strong evidence
- chbC (b1737), chitobiose PTS permease - ChbC subunit: strong evidence
- chbB (b1738), chitobiose PTS permease - ChbB subunit: strong evidence
- chbA (b1736), chitobiose PTS permease - ChbA subunit: strong evidence
- chbR (b1735), ChbR DNA-binding transcriptional dual regulator: strong evidence
